Organism: Arabidopsis thaliana
Source: PlantGSEA

Genes (45):
ALATS, AT1G09620, AT1G17960, AT1G18130, AT1G29870, AT1G29880, AT1G66530, AT1G68420, AT1G72550, AT3G02760, AT3G04600, AT3G16565, AT3G44740, AT3G56300, AT3G58140, AT4G10320, AT4G13780, AT4G26870, AT4G31180, AT4G33760, AT4G39280, AT5G03406, AT5G26710, AT5G26830, AT5G27470,
AT5G38830, ATKRS-1, emb1027, EMB2247, EMB2369, EMB2761, ERS, HRS1, NS1, NS2, OVA1, OVA2, OVA4, OVA5, OVA9, SRS, SYCO ARATH, SYNC1, SYNC3, TWN2

Set: TRNA_CHARGING_PATHWAY
tRNA charging pathway
Collection: other
